Organism: Streptococcus suis (strain 98HAH33)

Sub-pathway: D-ribose 5-phosphate from D-ribulose 5-phosphate (non-oxidative stage)
Step 1 of 1: Ribose-5-phosphate isomerase A, gene rpiA (SSU98_1458), UniProt A4W2M7, EC 5.3.1.6
  aldehydo-D-ribose 5-phosphate = D-ribulose 5-phosphate [RHEA:14657]
  Evidence for the pathway: by sequence model

Pathway: pentose phosphate pathway (carbohydrate degradation) in Streptococcus suis (strain 98HAH33).
